MNXR191242: sorbitol-6-phosphate phosphohydrolase

Reaction: D-sorbitol 6-phosphate (MNXM1104463) + H2O (WATER) = D-sorbitol (MNXM736685) + phosphate (MNXM9)
Mass and charge balanced.
Compounds:
- D-sorbitol 6-phosphate (MNXM1104463; chebi:60084), C6H13O9P, charge -2, SMILES O=P([O-])([O-])OC[C@@H](O)[C@@H](O)[C@H](O)[C@@H](O)CO
- H2O (WATER; mnx:WATER), H2O, charge 0, SMILES [H]O[H]
- D-sorbitol (MNXM736685; chebi:17924), C6H14O6, charge 0, SMILES OC[C@@H](O)[C@@H](O)[C@H](O)[C@@H](O)CO
- phosphate (MNXM9; chebi:43474), HO4P, charge -2, SMILES [H]OP(=O)([O-])[O-]
EC numbers: 3.1.3.29 (N-acylneuraminate-9-phosphatase); 3.1.3.50 (sorbitol-6-phosphatase)

The same reaction in each source database:
- KEGG R02866 (sorbitol-6-phosphate phosphohydrolase): Sorbitol 6-phosphate + H2O <=> D-Sorbitol + Orthophosphate
- MetaCyc SORBITOL-6-PHOSPHATASE-RXN: D-sorbitol 6-phosphate + H2O => D-sorbitol + phosphate
- Rhea 24580: D-sorbitol 6-phosphate + H2O = D-sorbitol + phosphate
- SABIO-RK 2730: H2O + Sorbitol 6-phosphate = Phosphate + Sorbitol
